cis-3-oxohexadec-7-enoyl-acp (cpd16623) in ModelSEED biochemistry

Formed in:
- Malonyl-acyl-carrierprotein- + cis-tetradec-4-enoyl-acp <=> CO2 + ACP + cis-3-oxohexadec-7-enoyl-acp (rxn12319)
Consumed in:
- NADPH + cis-3-oxohexadec-7-enoyl-acp <=> NADP + cis-3-hydroxyhexadec-7-enoyl-acp (rxn12318)